Biosynthesis of cofactors (SABIO-RK pathway) (part 1 of 2)

1. H2O + Nicotinamide <-> NH3 + Nicotinate
2. NADP+ + Precorrin 6Y <-> H+ + NADPH + Precorrin 6X
3. 2 S-Adenosyl-L-methionine + Precorrin 6Y <-> CO2 + 2 S-Adenosyl-L-homocysteine + Precorrin 8X
4. ATP + NH4+ + Deamino-NAD+ <-> NAD+ + H+ + Diphosphate + AMP
   NAD+ synthase (EC 6.3.1.5): Bacillus subtilis nadE (P08164)
   NAD+ synthase (glutamine-hydrolysing) (EC 6.3.5.1): Homo sapiens NADSYN1 (Q6IA69)
5. H2O + Oxidized dithiothreitol + Phylloquinone <-> 1,4-Dithiothreitol + Vitamin K epoxide
6. L-Tryptophan + O2 <-> Formylkynurenine
   indoleamine 2,3-dioxygenase (EC 1.13.11.52): Branchiostoma floridae; Monosiga brevicollis; Nematostella vectensis; Sulculus diversicolor MIP-I (Q6F3I3)
   tryptophan 2,3-dioxygenase (EC 1.13.11.11): Monosiga brevicollis
   cofactors: Heme
7. L-Tryptophan + O2 <-> L-Formylkynurenine
   indoleamine 2,3-dioxygenase (EC 1.13.11.52): Anolis carolinensis LOC100560005 (H9GF95); Aspergillus oryzae AO090020000618 (Q2U3U2), AO090003001248 (Q2UJE7); Danio rerio ido1 (A2Q0R5); Gallus gallus; Homo sapiens IDO1 (P14902), IDO2 (Q6ZQW0); Monodelphis domestica; Mus musculus Ido1 (P28776), Ido2 (Q8R0V5); Ornithorhynchus anatinus IDO (B3Y9H6), IDO2 (B3Y9H7); Oryctolagus cuniculus G1SJI2; Oryzias latipes ido1 (A0A3B3IEZ6), LOC101169805 (H2LMG8); Pelodiscus sinensis japonicus; Saccharomyces cerevisiae BNA2 (P47125); Sulculus diversicolor ido1 (A2Q0R5); Xenopus laevis ido2.L (A2BD60)
   tryptophan 2,3-dioxygenase (EC 1.13.11.11): Canis lupus; Cupriavidus metallidurans kynA (Q1LK00); Homo sapiens TDO2 (P48775); Macaca fascicularis TDO2 (G7P6G7); Mus musculus CAT (P00432), Tdo2 (P48776); Rattus norvegicus Tdo2 (P21643); Xanthomonas campestris kynA (Q8PDA8)
   activators (+): Catalase; Indole-3-ethanol; L-Ascorbate; Methylene blue
   inhibitors (-): (3R,4R)-3,4-Dihydroxy-2,2-dimethyl-3,4-dihydro-2H-benzo[g]chromene-5,10-dione; (3R,4S)-3-Hydroxy-2,2-dimethyl-4-(4-morpholinyl)-3,4-dihydro-2H-benzo[g]chromene-5,10-dione; (3R,4S)-3-Hydroxy-4-methoxy-2,2-dimethyl-3,4-dihydro-2H-benzo[g]chromene-5,10-dione; (3R,4S)-4-(Allylamino)-3-hydroxy-2,2-dimethyl-3,4-dihydro-2H-benzo[g]chromene-5,10-dione; (3R,4S)-4-(Benzylamino)-3-hydroxy-2,2-dimethyl-3,4-dihydro-2H-benzo[g]chromene-5,10-dione; (3R,4S)-4-(Benzylsulfanyl)-3-hydroxy-2,2-dimethyl-3,4-dihydro-2H-benzo[g]chromene-5,10-dione; (3R,4S)-4-(Butylamino)-3-hydroxy-2,2-dimethyl-3,4-dihydro-2H-benzo[g]chromene-5,10-dione; (3S,4R)-3-Bromo-4-hydroxy-2,2-dimethyl-3,4-dihydro-2H-benzo[g]chromene-5,10-dione; (3S,4S)-3-Hydroxy-2,2-dimethyl-4-(4-morpholinyl)-3,4-dihydro-2H-benzo[g]chromene-5,10-dione; (3S,4S)-3-Hydroxy-4-methoxy-2,2-dimethyl-3,4-dihydro-2H-benzo[g]chromene-5,10-dione; (3S,4S)-4-(Allylamino)-3-hydroxy-2,2-dimethyl-3,4-dihydro-2H-benzo[g]chromene-5,10-dione; (3S,4S)-4-(Benzylamino)-3,6-dihydroxy-2,2-dimethyl-3,4-dihydro-2H-benzo[g]chromene-5,10-dione; (3S,4S)-4-(Benzylamino)-3,9-dihydroxy-2,2-dimethyl-3,4-dihydro-2H-benzo[g]chromene-5,10-dione; (3S,4S)-4-(Benzylamino)-3-hydroxy-2,2-dimethyl-3,4-dihydrobenzo[g]chromene-5,10-dione; (3S,4S)-4-(Benzyloxy)-3-hydroxy-2,2-dimethyl-3,4-dihydro-2H-benzo[g]chromene-5,10-dione; (3S,4S)-4-(Benzylsulfanyl)-3-hydroxy-2,2-dimethyl-3,4-dihydro-2H-benzo[g]chromene-5,10-dione; (3S,4S)-4-(Butylamino)-3-hydroxy-2,2-dimethyl-3,4-dihydro-2H-benzo[g]chromene-5,10-dione; (S)-2-Amino-5-((R)-1-(carboxymethylamino)-3-(3-methyl-1,4-dioxo-1,4-dihydronaphthalen-2-ylthio)-1-oxopropan-2-ylamino)-5-oxopentanoic acid; 1,2-Naphthoquinone; 1,4-Naphthoquinone; 1-Methyl-D-tryptophan; 1-Methyltryptophan; 2,2-Dimethyl-3,4-epoxy-2H-naphtho[2,3-b]pyran-5,10-dione; 2,3-Dichloro-1,4-naphthoquinone; 2-Hydroxy-1,4-naphthoquinone; 2-Methoxy-1,4-naphthoquinone; 5-Hydroxy-1,4-naphthoquinone; 6-Hydroxy-2,2-dimethyl-2H-benzo[g]chromene-5,10-dione; 6-Methoxy-2,2-dimethyl-2H-benzo[g]chromene-5,10-dione; 680C91; 7-Hydroxy-2,2-dimethyl-2H-benzo[g]chromene-5,10-dione; 7-Methoxy-2,2-dimethyl-2H-benzo[g]chromene-5,10-dione; 8-Hydroxy-2,2-dimethyl-2H-benzo[g]chromene-5,10-dione; 8-Methoxy-2,2-dimethyl-2H-benzo[g]chromene-5,10-dione; 9-Methoxy-2,2-dimethyl-2H-benzo[g]chromene-5,10-dione; 9-O-Demethyltrigonostemone; D-Tryptophan; Dihydrotanshinone I; Epacadostat; GNE-A; GNE-B; GNE-C; GNE-D; GNE-E; INCB024360; Indole-3-acrylic acid; Indole-3-ethanol; L-1-Methyltryptophan; LM10; Menadione; Methyl 2-methyl-5,10-dioxo-5,10-dihydro-2H-benzo[g]chromene-2-carboxylate; Mitomycin C; N-(1,3-Benzodioxol-5-yl)-2-[[5-(4-methylphenyl)-[1,3]thiazolo[2,3-c][1,2,4]triazol-3-yl]sulfanyl]acetamide; N-Methyl-L-tryptophan; Necrostatin-1; Norharmane; S-(1,4-Dihydroxy-3-methylnaphthalen-2-yl)glutathione; Shikonin; Xyloidone; alpha-Caryopterone; alpha-Lapachone
   cofactors: Fe2+; Heme; L-Ascorbate; Methylene blue
8. NAD+ + L-Galactose <-> NADH + H+ + L-Galactono-1,4-lactone
   D-threo-aldose 1-dehydrogenase (EC 1.1.1.122): Sus scrofa
9. Phosphate + Thiamin <-> H2O + Thiamine monophosphate
10. ATP + Thiamin <-> AMP + Thiamine diphosphate
   thiamine diphosphokinase (EC 2.7.6.2): Arabidopsis thaliana TPK1 (B9DGU7), TPK2 (F4IV16); Schizosaccharomyces pombe tnr3 (P41888)
   activators (+): Mg2+
   cofactors: Mg2+
11. 2 ATP + 2 H2O + 2 L-Glutamine + Hydrogenobyrinate <-> 2 ADP + 2 Phosphate + 2 L-Glutamate + Hydrogenobyrinate a,c diamide
   hydrogenobyrinic acid a,c-diamide synthase (glutamine-hydrolysing) (EC 6.3.5.9): Pseudomonas denitrificans cobB (P21632)
   cofactors: Mg2+
12. 2 ATP + 2 H2O + 2 L-Glutamine + Cobyrinate <-> 2 ADP + 2 Phosphate + 2 L-Glutamate + Cob(II)yrinate a,c diamide
13. 2 ATP + H2O + L-Glutamine + Hydrogencarbonate <-> 2 ADP + Phosphate + L-Glutamate + Carbamoyl phosphate
   carbamoyl-phosphate synthase (ammonia) (EC 6.3.4.16): Mus musculus Cps1 (Q8C196)
   carbamoyl-phosphate synthase (glutamine-hydrolysing) (EC 6.3.5.5): Bacillus subtilis pyrAA (P25993), pyrAB (P25994); Escherichia coli carB (P00968), carA (P0A6F1); Geobacillus stearothermophilus; Mesocricetus auratus CAD (P08955)
   activators (+): 5-Phospho-alpha-D-ribose 1-diphosphate; GTP; K+; Mg2+
   inhibitors (-): UTP
   cofactors: Mg2+
14. L-Glutamine + Chorismate <-> L-Glutamate + 4-Amino-4-deoxychorismate
   aminodeoxychorismate synthase (EC 2.6.1.85): Arabidopsis thaliana ADCS (Q8LPN3); Escherichia coli pabA (P00903), pabB (P05041); Pseudomonas putida pabA (Q88QR8)
   activators (+): Acetate
   inhibitors (-): 6-Diazo-5-oxo-L-norleucine; 7,8-Dihydropterin; 7,8-Dihydropteroylpentaglutamate; Dihydrofolate; Dihydropteroate; Folate
15. ATP + H2O + L-Glutamine + UTP <-> ADP + Phosphate + L-Glutamate + CTP
   CTP synthase (EC 6.3.4.2): Escherichia coli pyrG (P0A7E5); Lactococcus lactis pyrG (Q9CI75); Lactococcus lactis subsp. cremoris pyrG (O87761); Lactococcus lactis subsp. lactis pyrG (Q9CI75); Mycobacterium tuberculosis pyrG (P9WHK7); Saccharomyces cerevisiae URA7 (P28274)
   activators (+): GTP
   inhibitors (-): 1,1-Dioxo-5-methyl-N-(4-nitrophenyl)thiophene-2-carboxamide
   cofactors: Mg2+
16. 4 ATP + 4 H2O + 4 L-Glutamine + Adenosyl cobyrinate a,c diamide <-> 4 ADP + 4 Phosphate + 4 L-Glutamate + Adenosyl cobyrinate hexaamide
17. NAD+ + L-Dihydroorotate <-> NADH + H+ + Orotate
   dihydroorotate dehydrogenase (NAD+) (EC 1.3.1.14): Bacillus subtilis; Clostridium oroticum; Enterococcus faecalis pyrDB (P0DH74), pyrK (P0DH76); Lactococcus lactis subsp. lactis pyrK (Q9CFW7), pyrDB (Q9CFW8)
18. O2 + L-Dihydroorotate <-> H2O2 + Orotate
   dihydroorotate dehydrogenase (fumarate) (EC 1.3.98.1): Bacillus subtilis pyrK (P25983), pyrD (P25996); Enterococcus faecalis pyrDA (P59626); Escherichia coli; Lactococcus lactis pyrDA (Q9CFC9); Saccharomyces cerevisiae URA1 (P28272)
   inhibitors (-): 2-Phenyl-4-(4-fluorophenyl)-1,2,4-thiadiazolidine-3,5-dione
   cofactors: 2,3-Dimethoxy-5-methyl-1,4-benzoquinone; 2,6-Dichloroindophenol; Riboflavin-5-phosphate
19. H2O + L-Dihydroorotate <-> N-Carbamoyl-L-aspartate
   dihydroorotase (EC 3.5.2.3): Aquifex aeolicus pyrC (O66990); Clostridium oroticum; Escherichia coli pyrC (P05020); Homo sapiens CAD (P27708); Mesocricetus auratus CAD (P08955); Mus musculus Cad (B2RQC6)
   inhibitors (-): 5-Aminoorotate; 5-Bromoorotate; 5-Fluoroorotate; 5-Iodoorotate; 5-Methylorotate; Orotate
   cofactors: Zn2+
20. Fumarate + L-Dihydroorotate <-> Succinate + Orotate
   dihydroorotate dehydrogenase (fumarate) (EC 1.3.98.1): Enterococcus faecalis pyrDA (P59626); Escherichia coli; Lactococcus lactis; Lactococcus lactis subsp. lactis pyrDA (Q9CFC9); Saccharomyces cerevisiae URA1 (P28272); Saccharomyces kluyveri URA1 (Q7Z892)
   inhibitors (-): 3,4-Dihydroxybenzoate; 3,5-Dihydroxybenzoate
   cofactors: Riboflavin-5-phosphate
21. L-Valine + 2-Oxoglutarate <-> L-Glutamate + alpha-Ketovaline
   branched-chain-amino-acid transaminase (EC 2.6.1.42): Arabidopsis thaliana BCAT3 (Q9M401); Bacillus anthracis ilvE1 (Q81JD6); Bacillus cereus ilvE (Q84CY6); Bacillus subtilis ilvE (O31461), ilvK (P39576); Homo sapiens BCAT2 (O15382); Methanococcus aeolicus ilvE (A6UWA0); Rattus norvegicus Bcat2 (O35854), Bcat1 (P54690)
   activators (+): 1,4-Dithiothreitol
   cofactors: Pyridoxal phosphate
22. L-Tyrosine <-> CO2 + Tyramine
   tyrosine decarboxylase (EC 4.1.1.25): Arabidopsis thaliana ELI5 (Q8RY79); Enterococcus faecalis tyrDC (P0DTQ4), tdc (Q838D6); Enterococcus faecium tdc (A0A481NV25); Periplaneta americana
   cofactors: Pyridoxal phosphate
23. 2 NADP+ + Tetrahydrobiopterin <-> 2 H+ + 2 NADPH + Biopterin
   pteridine reductase (EC 1.5.1.33): Leishmania donovani; Leishmania major PTR1 (Q01782); Leishmania tarentolae PTR1 (P42556)
   inhibitors (-): 2,4-Diamino-6-hydroxymethylpteridine; Folate; Methotrexate; Withaferin A
24. H+ + NADPH + D-Galacturonate <-> NADP+ + L-Galactonate
   alcohol dehydrogenase (NADP+) (EC 1.1.1.2): Gallus gallus
   aldehyde reductase (EC 1.1.1.21): Oryctolagus cuniculus AKR1B1 (P15122)
   D-galacturonate reductase (EC 1.1.1.365): Trichoderma reesei gar1 (Q3ZFI7)
25. ATP + (R)-1-Aminopropan-2-ol + Adenosyl cobyrinate hexaamide <-> ADP + Phosphate + Adenosyl cobinamide
26. (2S)-Lactyl-2-diphospho-5'-guanosine + 7,8-Didemethyl-8-hydroxy-5-deazariboflavin <-> GMP + Coenzyme F420-0
   2-phospho-L-lactate transferase (EC 2.7.8.28): Methanocaldococcus jannaschii cofD (Q58653)
   cofactors: Mg2+
27. ATP + 4-Amino-5-hydroxymethyl-2-methylpyrimidine <-> ADP + 4-Amino-2-methyl-5-phosphomethylpyrimidine
   hydroxymethylpyrimidine kinase (EC 2.7.1.49): Bacillus subtilis pdxK (P39610); Zea mays bth1 (Q2UVH9)
28. 4-Amino-5-hydroxymethyl-2-methylpyrimidine <-> Aminoimidazole ribotide
29. D-Mannose 6-phosphate <-> beta-D-Fructose 6-phosphate
30. D-Mannose 6-phosphate <-> D-Mannose 1-phosphate
   phosphoglucomutase (EC 5.4.2.2): Zea mays
   phosphomannomutase (EC 5.4.2.8): Oryctolagus cuniculus; Pseudomonas aeruginosa; Zea mays
   activators (+): Glucose 1,6-bisphosphate; Mg2+
31. O2 + 3-(4-Hydroxyphenyl)pyruvate <-> CO2 + Homogentisate
   4-hydroxyphenylpyruvate dioxygenase (EC 1.13.11.27): Arabidopsis thaliana HPD (P93836); Daucus carota; Echinochloa crus-galli; Mus musculus Hpd (P49429); Rattus norvegicus Hpd (P32755); Streptomyces avermitilis hpd (Q53586)
   inhibitors (-): DAS645; DAS869; Sulcotrione
   cofactors: Fe2+; L-Ascorbate
32. NAD+ + H2O + D-Erythrose 4-phosphate <-> NADH + H+ + 4-Phospho-D-erythronate
   erythrose-4-phosphate dehydrogenase (EC 1.2.1.72): Escherichia coli epd (P0A9B6); Geobacillus stearothermophilus gap (P00362)
33. Nicotinate D-ribonucleotide + Dimethylbenzimidazole <-> Nicotinate + N1-(5-Phospho-alpha-D-ribosyl)-5,6-dimethylbenzimidazole
   nicotinate-nucleotide---dimethylbenzimidazole phosphoribosyltransferase (EC 2.4.2.21): Pseudomonas denitrificans cobU (P29935)
34. CO2 + Diphosphate + Nicotinate D-ribonucleotide <-> 5-Phospho-alpha-D-ribose 1-diphosphate + Pyridine-2,3-dicarboxylate
   nicotinate-nucleotide diphosphorylase (carboxylating) (EC 2.4.2.19): Escherichia coli nadC (P30011); Ricinus communis B9SJ40
   inhibitors (-): 2-Hydroxynicotinate; Fructose 1,6-bisphosphate; Phthalate
   cofactors: Mg2+
35. Diphosphate + Nicotinate D-ribonucleotide <-> 5-Phospho-alpha-D-ribose 1-diphosphate + Nicotinate
   nicotinate phosphoribosyltransferase (EC 6.3.4.21): Homo sapiens NAPRT (Q6XQN6)
   activators (+): ATP; Phosphate
   inhibitors (-): Coenzyme A
   cofactors: Mg2+
36. ATP + Nicotinate D-ribonucleotide <-> Diphosphate + Deamino-NAD+
   nicotinate-nucleotide adenylyltransferase (EC 2.7.7.18): Homo sapiens NMNAT3 (Q96T66), NMNAT2 (Q9BZQ4), NMNAT1 (Q9HAN9)
   nicotinamide-nucleotide adenylyltransferase (EC 2.7.7.1): Homo sapiens NMNAT2 (Q9BZQ4), NMNAT1 (Q9HAN9)
   inhibitors (-): NAD+; P1-(Adenosine-5')-P4-(nicotinic-acid-riboside-5')-tetraphosphate
37. NADP+ + 5,6,7,8-Tetrahydromethanopterin <-> H+ + NADPH + 7,8-Dihydromethanopterin
38. H+ + NADPH + 9-cis-Retinal <-> NADP+ + 9-cis-Retinol
   aldehyde reductase (EC 1.1.1.21): Homo sapiens AKR1B10 (O60218), AKR1B1 (P15121)
   retinol dehydrogenase (EC 1.1.1.105): Homo sapiens
39. NADH + H+ + 9-cis-Retinal <-> NAD+ + 9-cis-Retinol
   alcohol dehydrogenase (EC 1.1.1.1): Homo sapiens ADH1B (P00325), ADH4 (P08319); Mus musculus Adh1 (P00329), Adh4 (Q9QYY9)
40. ATP + Coenzyme A + 2-Succinylbenzoate <-> Diphosphate + AMP + 2-Succinylbenzoyl-CoA
41. H2O + 2-Succinylbenzoate <-> 2-Succinyl-6-hydroxy-2,4-cyclohexadiene-1-carboxylate
   Hydro-lyases (EC 4.2.1): Escherichia coli menC (P29208); Geobacillus kaustophilus menC (Q5L1G9)
   o-succinylbenzoate synthase (EC 4.2.1.113): Amycolatopsis sp. Aaar (Q44244); Bacillus subtilis menC (O34514); Escherichia coli menC (P29208), ycjG (P51981)
   inhibitors (-): Salicylhydroxamic acid
42. NAD+ + O-Phospho-4-hydroxy-L-threonine <-> NADH + H+ + 2-Amino-3-oxo-4-phosphonooxybutyrate
43. 2-Oxoglutarate + O-Phospho-4-hydroxy-L-threonine <-> L-Glutamate + 2-Oxo-3-hydroxy-4-phosphobutanoate
   phosphoserine transaminase (EC 2.6.1.52): Escherichia coli serC (P23721)
   cofactors: Pyridoxal phosphate
44. NAD+ + L-Aspartate <-> NADH + H+ + Iminoaspartate
45. L-Aspartate + O2 <-> H2O2 + Iminoaspartate
46. L-Aspartate <-> CO2 + beta-Alanine
   aspartate 1-decarboxylase (EC 4.1.1.11): Escherichia coli panD (P0A790), panD (P0C7I4); Homo sapiens GADL1 (Q6ZQY3)
   inhibitors (-): 3-Hydroxyaspartic acid; D-Serine; L-Cysteate; L-Glutamate; L-Serine; Oxaloacetate; Succinate
   cofactors: Pyridoxal phosphate; Pyruvate
47. L-Aspartate + Carbamoyl phosphate <-> Phosphate + N-Carbamoyl-L-aspartate
   aspartate carbamoyltransferase (EC 2.1.3.2): Bacillus subtilis pyrB (P05654); Enterococcus faecalis pyrB (Q9L4T8); Escherichia coli pyrB (P0A786); Mesocricetus auratus CAD (P08955)
   activators (+): Acetate
   inhibitors (-): 2,2-Dimethylsuccinate; Cl-; Diphosphate; Fumarate; Malate; Maleate; Succinate; Tris acetate; meso-Tartrate
48. L-Aspartate + GTP + IMP <-> Phosphate + GDP + N6-(1,2-Dicarboxyethyl)-AMP
   adenylosuccinate synthase (EC 6.3.4.4): Escherichia coli purA (P0A7D4); Schizosaccharomyces pombe ade2 (Q02787); Zea mays PURA (O24578)
   inhibitors (-): 5'-Phosphohydantocidin; AMP; GMP
   cofactors: Mg2+
49. L-Aspartate + NADP+ <-> H+ + NADPH + Iminoaspartate
50. AMP + NTP <-> ADP + NDP
51. H2O + L-Gulono-1,4-lactone <-> L-Gulonate
   gluconolactonase (EC 3.1.1.17): Rattus norvegicus
   cofactors: Mn2+
52. ATP + L-Glutamate + L-Cysteine <-> ADP + Phosphate + gamma-L-Glutamyl-L-cysteine
   glutamate---cysteine ligase (EC 6.3.2.2): Arabidopsis thaliana GSH1 (P46309); Escherichia coli gshA (P0A6W9), gshA (P0A6X0), gshA (Q8X900); Pasteurella multocida gshAB (Q9CM00); Rattus norvegicus Gclc (P19468), Gclm (P48508); Streptococcus agalactiae gshAB (Q8DXM9)
   inhibitors (-): Cystamine; Reduced glutathione; S-Butyl-DL-homocysteine-[S,R]-sulfoximine
   cofactors: Mg2+; Mn2+
53. L-Cysteine + CTP + D-4'-Phosphopantothenate <-> Diphosphate + CMP + (R)-4'-Phosphopantothenoyl-L-cysteine
   phosphopantothenate---cysteine ligase (EC 6.3.2.5): Enterococcus faecalis; Escherichia coli coaBC (P0ABQ0)
   activators (+): Mg2+
   cofactors: Riboflavin-5-phosphate
54. Glycine + Succinyl-CoA <-> Coenzyme A + CO2 + 5-Aminolevulinate
55. H2O + Glycine + 5,10-Methylenetetrahydrofolate <-> L-Serine + 5,6,7,8-Tetrahydrofolate
   glycine hydroxymethyltransferase (EC 2.1.2.1): Arabidopsis thaliana SHM4 (O23254), SHM2 (Q94C74), SHM3 (Q94JQ3); Bombyx mori 692975 (Q2F5L3); Escherichia coli glyA (P0A825); Geobacillus stearothermophilus glyA (Q7SIB6); Glycine max; Homo sapiens SHMT1 (P34896), SHMT2 (P34897); Macaca radiata; Oryctolagus cuniculus SHMT1 (P07511); Ovis aries SHMT1 (P35623); Plasmodium falciparum SHMT (Q8I566); Plasmodium vivax A5K8L9; Rattus norvegicus Shmt2 (Q5U3Z7), Shmt1 (Q6TXG7); Trypanosoma cruzi V5BBD6; Vigna radiata
   activators (+): L-Lysine; L-Methionine; NADH; Thiamine monophosphate
   inhibitors (-): 5,10-Methenyltetrahydrofolate; 5-Methyltetrahydrofolate; AMP; ATP; Aminopterin; Cycloserine; Dichloromethotrexate; Folate; Glycine; Methotrexate
   cofactors: Pyridoxal phosphate
56. ATP + Glycine + gamma-L-Glutamyl-L-cysteine <-> ADP + Phosphate + Reduced glutathione
   glutathione synthase (EC 6.3.2.3): Pasteurella multocida gshAB (Q9CM00); Streptococcus agalactiae gshAB (Q8DXM9)
57. ATP + Coenzyme A + Pimelate <-> Diphosphate + AMP + 6-Carboxyhexanoyl-CoA
58. H2O + beta-D-Glucuronide <-> Alcohol + D-Glucuronate
59. UTP + D-Glucose 1-phosphate <-> Diphosphate + UDPglucose
   UTP---glucose-1-phosphate uridylyltransferase (EC 2.7.7.9): Acer pseudoplatanus; Arabidopsis thaliana UGP2 (F4KGY8), UGP2 (Q9M9P3); Bos taurus UGP2 (Q07130); Cucumis melo Q19TV8; Escherichia coli; Felis silvestris catus; Homo sapiens UGP2 (Q16851); Hordeum vulgare Q43772; Oryctolagus cuniculus; Saccharomyces cerevisiae; Solanum tuberosum P19595; Sorghum bicolor
   UDP-N-acetylglucosamine diphosphorylase (EC 2.7.7.23): Escherichia coli glmU (P0ACC7); Sus scrofa
   glucose-1-phosphate cytidylyltransferase (EC 2.7.7.33): Salmonella typhi rfbF (Q8Z5I4)
   UTP-monosaccharide-1-phosphate uridylyltransferase (EC 2.7.7.64): Cucumis melo USP (Q0GZS3); Pisum sativum USP (Q5W915)
   activators (+): Glycerate 3-phosphate
   inhibitors (-): D-Galactose 1-phosphate; Phosphate; UDP; UDPgalactose
   cofactors: Mg2+
60. 4-Hydroxybenzoate + n Polyisopentenylpyrophosphate <-> n Diphosphate + 4-Hydroxy-3-polyprenylbenzoate
61. Pyruvate + 4-Hydroxybenzoate <-> Chorismate
   chorismate lyase (EC 4.1.3.40): Escherichia coli ubiC (P26602)
   inhibitors (-): 3-(Carboxymethylaminomethyl)-4-hydroxybenzoate; 4-Hydroxybenzaldehyde; Vanillate
62. H2O + Dihydroneopterin triphosphate <-> Diphosphate + Dihydroneopterin phosphate
   In phosphorous-containing anhydrides (EC 3.6.1): Arabidopsis thaliana NUDT1 (Q9CA40); Lactococcus lactis subsp. cremoris folQ (D8KIT5)
   cofactors: Mg2+
63. Diphosphate + Orotidine 5'-phosphate <-> 5-Phospho-alpha-D-ribose 1-diphosphate + Orotate
   orotate phosphoribosyltransferase (EC 2.4.2.10): Phaseolus vulgaris; Saccharomyces cerevisiae; Salmonella typhimurium pyrE (P08870)
   activators (+): Mg2+
   inhibitors (-): Anthranilate; Arabinose 5-phosphate; Dihydroorotate; Erythrose-4-phosphate; Fructose 1-phosphate; Fructose 6-phosphate; Nicotinate; Phosphate; Ribose 5-phosphate
64. Orotidine 5'-phosphate <-> CO2 + UMP
   orotidine-5'-phosphate decarboxylase (EC 4.1.1.23): Escherichia coli pyrF (P08244); Rattus norvegicus; Saccharomyces cerevisiae URA3 (P03962)
   inhibitors (-): 1-Ribosyloxipurinol 5'-phosphate; 3-Ribosylxanthine 5'-phosphate; 6-Azauridine 5'-phosphate; 6-Hydroxyuridine-5'-phosphate; 7-Ribosyloxipurinol 5'-phosphate; XMP
65. S-Adenosyl-L-methionine + Precorrin 3B <-> S-Adenosyl-L-homocysteine + Precorrin 4
66. Diphosphate + 3'-Dephospho-CoA <-> ATP + 4'-Phosphopantetheine
   pantetheine-phosphate adenylyltransferase (EC 2.7.7.3): Escherichia coli coaD (P0A6I6)
67. NADP+ + (R)-Pantoate <-> H+ + NADPH + 2-Dehydropantoate
   2-dehydropantoate 2-reductase (EC 1.1.1.169): Escherichia coli panE (P0A9J4)
   ketol-acid reductoisomerase (EC 1.1.1.86): Escherichia coli ilvC (P05793)
   activators (+): 2,2,2-Trifluoroethylamine; 2-Aminopropane; 2-Fluoroethylamine; Acetate; Butylamine; Ethanolamine; Ethylamine; Formate; Methylamine; NH3; Propargylamine; Propylamine; beta-Aminopropionitrile
   cofactors: Mg2+
68. ATP + beta-Alanine + (R)-Pantoate <-> Diphosphate + AMP + (R)-Pantothenate
   pantoate---beta-alanine ligase (EC 6.3.2.1): Escherichia coli panC (P31663); Mycobacterium tuberculosis panC (P9WIL5)
   inhibitors (-): alpha,beta-Methylene ATP
   cofactors: K+; Mg2+
69. D-Ribulose 5-phosphate <-> Formate + 3,4-Dihydroxy-2-butanone 4-phosphate
   3,4-dihydroxy-2-butanone-4-phosphate synthase (EC 4.1.99.12): Candida albicans RIB3 (Q5A3V6); Methanocaldococcus jannaschii ribB (Q60364)
70. GTP + (2S)-2-Phospholactate <-> Diphosphate + (2S)-Lactyl-2-diphospho-5'-guanosine
   2-phospho-L-lactate guanylyltransferase (EC 2.7.7.68): Methanocaldococcus jannaschii cofC (Q58297), cobY (Q58517)
71. H2O + 5,10-Methylenetetrahydrofolate + alpha-Ketovaline <-> 5,6,7,8-Tetrahydrofolate + 2-Dehydropantoate
   3-methyl-2-oxobutanoate hydroxymethyltransferase (EC 2.1.2.11): Escherichia coli panB (P31057)
72. NADP+ + 5,10-Methylenetetrahydrofolate <-> H+ + NADPH + 5,10-Methenyltetrahydrofolate
   methylenetetrahydrofolate dehydrogenase (NADP+) (EC 1.5.1.5): Escherichia coli folD (P24186); Leishmania major Q4Q9F9; Photobacterium phosphoreum folD (P51696); Sus scrofa
   methylenetetrahydrofolate dehydrogenase (NAD+) (EC 1.5.1.15): Homo sapiens MTHFD2 (P13995)
   inhibitors (-): 3-Aminopyridine adenine dinucleotide phosphate; Diethyl pyrocarbonate; Folate; NAD+
   cofactors: Mg2+; Phosphate
73. NAD+ + 5,10-Methylenetetrahydrofolate <-> NADH + H+ + 5,10-Methenyltetrahydrofolate
   methylenetetrahydrofolate dehydrogenase (NAD+) (EC 1.5.1.15): Homo sapiens MTHFD2 (P13995); Mus musculus Mthfd2 (P18155); Saccharomyces cerevisiae MTD1 (Q02046)
   methylenetetrahydrofolate dehydrogenase (NADP+) (EC 1.5.1.5): Clostridium formicaceticum; Photobacterium phosphoreum folD (P51696)
   activators (+): Phosphate
   inhibitors (-): Folate
   cofactors: Arsenate; Mg2+; Phosphate
74. Phosphate + Pyridoxine <-> H2O + Pyridoxine phosphate
   pyridoxal phosphatase (EC 3.1.3.74): Homo sapiens PDXP (Q96GD0)
   activators (+): Mg2+
   inhibitors (-): 4-Aminobenzylphosphonate; 4-Nitrophenyl phosphate; Ethylenediaminetetraacetic acid; Phosphate; Pyridoxal; Pyridoxamine phosphate; Zn2+
75. ATP + Pyridoxine <-> ADP + Pyridoxine phosphate
   pyridoxal kinase (EC 2.7.1.35): Homo sapiens PDXK (O00764)
   cofactors: Zn2+
76. H2O + 3-Hydroxykynurenine <-> L-Alanine + 3-Hydroxyanthranilate
   kynureninase (EC 3.7.1.3): Homo sapiens KYNU (Q16719); Rattus norvegicus Kynu (P70712)
   inhibitors (-): 3,7-Dihydroxydesaminokynurenine; D-Kynurenine; L-Kynurenine
   cofactors: Pyridoxal phosphate
77. ATP + D-1-Aminopropan-2-ol O-phosphate + Adenosyl cobyrinate hexaamide <-> ADP + Phosphate + Adenosyl cobinamide phosphate
78. UTP + alpha-D-Glucose 1-phosphate <-> Diphosphate + UDP-D-glucose
   UTP---glucose-1-phosphate uridylyltransferase (EC 2.7.7.9): Arabidopsis thaliana UGP3 (F4IY62); Homo sapiens UGP2 (Q16851); Solanum tuberosum P19595
   UDP-N-acetylglucosamine diphosphorylase (EC 2.7.7.23): Arabidopsis thaliana
   inhibitors (-): UDP
   cofactors: Mg2+
79. NADP+ + 5-Amino-6-(5'-phosphoribitylamino)uracil <-> H+ + NADPH + 5-Amino-6-(5'-phosphoribosylamino)uracil
   5-amino-6-(5-phosphoribosylamino)uracil reductase (EC 1.1.1.193): Escherichia coli ribD (P25539)
   inhibitors (-): Isoniazid-NADP
   cofactors: Zn2+
80. H2O + 5-Amino-6-(5'-phosphoribitylamino)uracil <-> Phosphate + 4-(1-D-Ribitylamino)-5-amino-2,6-dihydroxypyrimidine
   5-amino-6-(5-phospho-D-ribitylamino)uracil phosphatase (EC 3.1.3.104): Bacillus subtilis yfnB (O06480), ntdB (O07565), ycsE (P42962), yxeH (P54947), yitU (P70947), ywtE (P96741)
   activators (+): Ba2+; Ca2+; Cd2+; Cu2+; Fe2+; Mg2+; Mn2+; Ni2+; Zn2+
81. 1-Deoxy-D-xylulose 5-phosphate + 3-Amino-2-oxopropyl phosphate <-> Phosphate + 2 H2O + Pyridoxine phosphate
82. H2O + O2 + Spermine <-> H2O2 + 3-Aminopropanal + Spermidine
   N1-acetylpolyamine oxidase (EC 1.5.3.13): Mus musculus Paox (Q8C0L6)
   With oxygen as acceptor (EC 1.5.3): Homo sapiens SMOX (Q9NWM0)
   spermine oxidase (EC 1.5.3.16): Ascaris suum; Homo sapiens PAOX (Q6QHF9); Zea mays
   cofactors: FAD
83. Coenzyme A + Homocitrate <-> H2O + Acetyl-CoA + 2-Oxoglutarate
   homocitrate synthase (EC 2.3.3.14): Azotobacter vinelandii nifV (P05342); Saccharomyces cerevisiae LYS20 (P48570), LYS21 (Q12122); Thermus thermophilus lys20 (O87198)
   inhibitors (-): Citrate; Lysine; desulfo-CoA
84. GMP + Coenzyme B12 <-> Adenosine-GDP-cobinamide + alpha-Ribazole
   adenosylcobinamide-GDP ribazoletransferase (EC 2.7.8.26): Pseudomonas denitrificans cobV (P29936)
85. NADP+ + Reduced FMN <-> H+ + NADPH + Riboflavin-5-phosphate
   With NAD(+) or NADP(+) as acceptor (EC 1.5.1): Escherichia coli hpaC (Q57501)
   flavin reductase (NADPH) (EC 1.5.1.30): Bacillus subtilis azr (O07529); Homo sapiens BLVRB (P30043)
   FMN reductase (NADPH) (EC 1.5.1.38): Bacillus subtilis nfrA1 (P39605); Vibrio harveyi frp (Q56691)
   FMN reductase [NAD(P)H] (EC 1.5.1.39): Bacillus subtilis nfrA2 (P94424)
   inhibitors (-): Cibacron Marine; Lumichrome; Mesobiliverdin-XIIIalpha
86. NAD+ + Reduced FMN <-> NADH + H+ + Riboflavin-5-phosphate
   FMN reductase [NAD(P)H] (EC 1.5.1.39): Bacillus subtilis nfrA2 (P94424); Paracoccus denitrificans ferA (P84468)
   With NAD(+) or NADP(+) as acceptor (EC 1.5.1): Escherichia coli hpaC (Q57501); Thermus thermophilus
   With NADH or NADPH as one donor, and incorporation of one atom of oxygen (EC 1.14.13): Pseudomonas sp. O50215
   flavin reductase (NADPH) (EC 1.5.1.30): Bacillus subtilis azr (O07529)
   phenol 2-monooxygenase (EC 1.14.13.7): Bacillus thermoglucosidasius pheA2 (Q9LAG2)
   flavin reductase (NADH) (EC 1.5.1.36): Acinetobacter baylyi tgnA (Q6F9F5)
87. 2-Amino-4-hydroxy-6-hydroxymethyl-7,8-dihydropteridine diphosphate + 4-Aminobenzoate <-> Diphosphate + Dihydropteroate
   dihydropteroate synthase (EC 2.5.1.15): Escherichia coli folP (P0AC13); Mycobacterium leprae folP1 (P0C0X1); Mycobacterium tuberculosis folP1 (P9WND1); Pisum sativum MitHPPK/DHPS (O04862); Staphylococcus aureus; Streptococcus pneumoniae sulA (P05382); Streptococcus pyogenes folP (P0C0G0), folP (P0C0G1)
   inhibitors (-): 5,6,7,8-Tetrahydrofolate; 7,8-Dihydropteroylpentaglutamate; Aminosalicylate sodium anhydrous; Dapsone; Dihydrofolate; Sulfamethoxazole; Sulfamethoxypyridazine; Sulfanilamide; Sulfathiazole
88. ATP + 5-(2-Hydroxyethyl)-4-methylthiazole <-> ADP + 4-Methyl-5-(2-phosphoethyl)-thiazole
89. S-Adenosyl-L-homocysteine + Acetate + Precorrin 6X <-> H2O + S-Adenosyl-L-methionine + Precorrin 5
90. Fe2+ + Protoporphyrin <-> 2 H+ + Heme
   ferrochelatase (EC 4.99.1.1): Bos taurus FECH (P22600); Gallus gallus; Homo sapiens FECH (P22830); Pisum sativum; Rattus norvegicus; Xenopus laevis
   inhibitors (-): Zn2+
91. Cobalt-precorrin 8 <-> Cobyrinate
92. ATP + CDP <-> ADP + CTP
   nucleoside-diphosphate kinase (EC 2.7.4.6): Acanthamoeba polyphaga mimivirus NDK (Q5UQL3); Homo sapiens; Rattus norvegicus Nme2 (P19804), Nme1 (Q05982); Saccharomyces cerevisiae YNK1 (P36010)
   cofactors: Mg2+
93. S-Adenosyl-L-methionine + gamma-Tocopherol <-> S-Adenosyl-L-homocysteine + alpha-Tocopherol
94. O2 + beta-Carotene <-> 2 all-trans-Retinal
   beta-carotene 15,15'-monooxygenase (EC 1.13.11.63): Homo sapiens BCO1 (Q9HAY6); Mus musculus Bco1 (Q9JJS6)
95. ATP + L-Glutamate + tRNA(Glu) <-> Diphosphate + AMP + L-Glutamyl-tRNA(Glu)
   glutamate---tRNA ligase (EC 6.1.1.17): Bacillus subtilis gltX (P22250); Escherichia coli glnS (P00962), gltX (P04805); Saccharomyces cerevisiae GUS1 (P46655), MSE1 (P48525); Thermosynechococcus elongatus gltX (Q8DLI5); Thermus thermophilus gltX (P27000)
   Ligases forming aminoacyl-tRNA and related compounds (EC 6.1.1): Escherichia coli
   activators (+): Regulatory factor beta
   inhibitors (-): Glutamol-AMP
   cofactors: Zn2+